Automatic matches of the figure's words to Homo sapiens gene names (unchecked): IRS1, GIP, RHEB, GRB10

Caption: (1), Upon growth factor binding to a receptor tyrosine kinase (RTK), insulin receptor substrate (IRS1) is activated. This stimulates the PI3K and RAS signaling pathways. (2), Activation of PI3K and RAS results in phosphorylation and increased activity of the effector kinases, AKT and ERK1/2. (3), Activated AKT and ERK directly phosphorylate and inactivate the tuberous sclerosis (TSC) 1 /TSC2 complex and thus activate mTORC1. (4), When the TSC1/ TSC2 complex is active, it negatively regulates mTORC1 by converting RAS homolog enriched in brain (RHEB) from its active GTP-bound state to its inactive GDP-bound state. (5), Similar to AKT, the adenosine monophosphate-activated protein kinase (AMPK) can directly block the activity of TORC1 by phosphorylation of Raptor, a TORC1 inhibitor, leading to allosteric inhibition of TORC1. (6), The activated RTK can also directly activate TORC2 which phosphorylates AKT at Ser473 leading to inactivation of the TSC1/TSC2 complex and activation of TORC1. (7), Activated AKT also signals TORC1 by phosphorylating and inactivating PRAS40. Inactivating phosphorylation causes PRAS40 to disassociate from Raptor which releases inhibition on TORC1. (8), Activation of TORC1 leads to phosphorylation of 4EBP1 and S6K1 which in turn promote protein synthesis, ribosome biogenesis, cellular growth, proliferation and survival. (9), When activated by TORC1, S6K1 directly phosphorylates IRS1 leading to degradation of IRS and dampening of growth factor signaling. (10), In addition, growth factor receptor-bound protein 10 (GRB10) another substrate activated by TORC1 activity reduces the expression of the growth factor receptors (RTKs). (11), Treatment with BEZ235 inhibits the activity of PI3K, TORC1, and TORC2 resulting in depletion of p-AKT, p-4EBP1, p-p70S6K and cap-dependent translation with concomitant induction of BIM, p27 and p21. This leads to cell cycle growth inhibition and decreased cell proliferation of pancreatic cancer cells. PS treatment modestly inhibits TORC1 activity leading to depletion of p-4EBP1 and p-p70S6K. PS treatment also inhibits p-AKT leading to nuclear localization of FOXO3A, which induces expression of p21, p27, and BIM. Combined treatment with BEZ235 and PS causes greater induction of BIM and increased cell death of pancreatic cancer cells.
Paper: Superior efficacy of co-treatment with dual PI3K/mTOR inhibitor NVP-BEZ235 and pan-histone deacetylase inhibitor against human pancreatic cancer. Sreedhar Venkannagari, et al. Oncotarget. 2012 Nov;3(11):1416-1427. PMC3717802, F6
Pathway figure: Superior efficacy of co-treatment with dual PI3K/mTOR inhibitor NVP-BEZ235 and pan-histone deacetylase inhibitor against human pancreatic cancer
